Possible Homo sapiens genes, matched automatically to the figure's text: TGFA, EGF, EGFR, GRB2, ILK, PTEN, PDK1, TNF, TOX2, CDC37, TSC1, BAD, MDM2, TSC2, RHEB, NANOG, CCND1, MTOR, SRF

Caption: Schematic representation of molecules in the EGFR/Akt signaling pathway that are inhibited by miR-7 in HNC. IPA software was used to map common miR-7-downregulated genes (shown in green) in FaDu and HN5 cells onto the canonical PI3K/Akt pathway. The density of shading represents the fold-change downregulation of a gene by miR-7. Blue circles indicate that a gene is a predicted or validated target of miR-7 by IPA analysis. Several genes belonging to the PI3K/Akt pathway that were downregulated by miR-7 in HN5 cells only are shaded in light blue.
Paper: Regulation of Epidermal Growth Factor Receptor Signaling and Erlotinib Sensitivity in Head and Neck Cancer Cells by miR-7. Felicity C. Kalinowski, et al. PLoS One. 2012;7(10):e47067. PMC3480380, Figure 8
Pathway figure: Regulation of Epidermal Growth Factor Receptor Signaling and Erlotinib Sensitivity in Head and Neck Cancer Cells by miR-7
